Pathway figure: PI3K/AKT/mTOR pathway in pancreatic cancer is central for cancer cell growth, survival, migration, invasion, angiogenesis, and modulation of the anti-cancer immune response
Paper: The State-of-the-Art of Phase II/III Clinical Trials for Targeted Pancreatic Cancer Therapies. Andres Garcia-Sampedro, et al. J Clin Med. 2021 Feb;10(4):566. PMC7913382, F6
Automatic matches of the figure's words to Homo sapiens gene names (unchecked): PTEN, GRB2, PDK1, STAT3, TSC2, TSC1, TRIB3, RHEB, TAM, CD4

Caption: The PI3K/AKT/mTOR pathway in pancreatic cancer is central for cancer cell growth, survival, migration, invasion, angiogenesis, and modulation of the anti-cancer immune response. Inhibition of different elements of this signalling pathway is shown to reduce disease progression and promote CD8+ T-cell infiltration in pancreatic ductal adenocarcinoma (PDAC).
